Reaction catalysed:
- tropine + NADP(+) = tropinone + NADPH + H(+)
Rhea reactions: tropine + NADP(+) = tropinone + NADPH + H(+) (RHEA:18357)
Pathways recorded on its proteins:
- Alkaloid biosynthesis; tropane alkaloid biosynthesis (2)

Swiss-Prot proteins (3 in 3 organisms):
- Atropa belladonna (Belladonna) (Deadly nightshade): TRI (J7FVS9)
- Cochlearia officinalis (Common scurvygrass): TR (A7DY56)
- Datura stramonium (Jimsonweed) (Common thornapple): TR1 (P50162)

This is EC 1.1.1.206, tropinone reductase I.
Other names: TR-I; tropine dehydrogenase; tropinone reductase
Class: Oxidoreductases (EC 1.-.-.-) > Acting on the CH-OH group of donors (EC 1.1.-.-) > With NAD(+) or NADP(+) as acceptor (EC 1.1.1.-)
Comments:
- Also oxidizes other tropan-3alpha-ols, but not the corresponding beta-derivatives.
- Represents, along with EC 1.1.1.236, a branch point in tropane alkaloid metabolism.
- Tropine (the product of EC 1.1.1.206) is incorporated into hyoscyamine and scopolamine whereas pseudotropine (the product of EC 1.1.1.236) is the first specific metabolite on the pathway to the calystegines.
- Both enzymes are always found together in any given tropane-alkaloid-producing species, have a common substrate, tropinone, and are strictly stereospecific.
